Predicted human protein complexes, hu.MAP 2.0, confidence level 1 of 5 (1 is the highest)

Complex 02665: PFDN4, PFDN2, PFDN6, PFDN1, PFDN5, VBP1
Complex 02681: CTAGE1, MIA2
Complex 02682: TUBGCP2, MZT2B
Complex 02720: PPP2R3C, CEP350, CEP43
Complex 02721: PRSS50, PRSS46P
Complex 02745: RPA2, RPA1
Complex 02746: NIP7, NOP2
Complex 02768: NCAPG2, NCAPD3
Complex 02773: YWHAE, YWHAH, YWHAZ, YWHAG, YWHAB, YWHAQ
Complex 02787: NLGN4Y, NLGN3
Complex 02795: DYNC1LI1, DYNC1LI2, DYNC1H1, DYNC1I2
Complex 02796: RAB38, RAB32
Complex 02848: COPS4, COPS3
Complex 02874: ELP6, ELP4
Complex 02917: BTN3A3, BTN3A1, BTN3A2
Complex 02930: PPP2R1B, PPP2CB
Complex 02942: TRIM16L, TRIM16
Complex 02954: SNRNP200, SNRNP40, EFTUD2, PRPF8
Complex 02993: RALBP1, REPS1
Complex 03019: PSMD12, PSMD11, PSMD13, PSMD14, PSMD2, PSMC2, ADRM1, PSMC6, PSMD8, PSMC4, PSMC1, PSMD1, PSMC3, PSMD7, PSMC5, PSMD6, PSMD3, PSMD4
Complex 03035: SPECIALin_UniProt_but_no_gene, SPECIALin_UniProt_but_no_gene
Complex 03093: MRPL15, MRPL50
Complex 03114: SEPTIN10, SEPTIN11, SEPTIN2, SEPTIN9, SEPTIN7, SEPTIN6, SEPTIN8
Complex 03117: CDC73, LEO1
Complex 03123: ATP6V1E2, ATP6V1C2, ATP6V1B1
Complex 03129: MAPRE1, DST
Complex 03195: RPRD1B, RPRD2
Complex 03198: FRMD8, FRMD8P1
Complex 03207: MCM5, MCM7, MCM3
Complex 03227: PSME3IP1, PSME3
Complex 03237: MED18, MED17
Complex 03260: RMI1, RMI2
Complex 03262: DKC1, GAR1
Complex 03279: MRPL47, MRPL13, MRPL24, MRPL38, MRPL49, MRPL9
Complex 03294: ARHGAP8, PRR5-ARHGAP8
Complex 03340: WDR36, TBL3
Complex 03383: PABPC1L, PAIP1
Complex 03399: CYTH1, CYTIP
Complex 03402: UGT1A10, UGT1A7
Complex 03405: SPC24, SPC25, NDC80, NUF2